Curated chemical-gene interactions, Comparative Toxicogenomics Database
Organism: Rattus norvegicus

The compound results in decreased activity of protein:
- Alox12, Alox5 (PMID 3928952)

Effects on cell and tissue processes:
- the compound inhibits the reaction [Lipopolysaccharides results in increased cell death], in Substantia Nigra, Neurons (PMID 18760329)
- the compound inhibits the reaction [Deoxycholic Acid results in increased DNA synthesis involved in DNA replication], in Colon, Intestinal Mucosa (PMID 6438153)
- the compound inhibits the reaction [Deoxycholic Acid results in increased lipid oxidation], in Colon, Intestinal Mucosa (PMID 6438153)
- the compound inhibits the reaction [[Deoxycholic Acid results in increased lipid oxidation] which results in increased abundance of Malondialdehyde], in Colon, Intestinal Mucosa (PMID 6438153)
- the compound results in decreased lipid oxidation, in Colon, Intestinal Mucosa (PMID 6438153)
- [the compound results in decreased lipid oxidation] which results in decreased abundance of Malondialdehyde, in Colon, Intestinal Mucosa (PMID 6438153)
- the compound inhibits the reaction [Chenodeoxycholic Acid results in increased lipoxygenase pathway], in Colon, Intestinal Mucosa (PMID 6438153)
- the compound inhibits the reaction [[Chenodeoxycholic Acid results in increased lipoxygenase pathway] which results in increased abundance of 12-Hydroxy-5,8,10,14-eicosatetraenoic Acid], in Colon, Intestinal Mucosa (PMID 6438153)
- the compound inhibits the reaction [Cholic Acid results in increased lipoxygenase pathway], in Colon, Intestinal Mucosa (PMID 6438153)
- the compound inhibits the reaction [[Cholic Acid results in increased lipoxygenase pathway] which results in increased abundance of 12-Hydroxy-5,8,10,14-eicosatetraenoic Acid], in Colon, Intestinal Mucosa (PMID 6438153)
- the compound inhibits the reaction [Deoxycholic Acid results in increased lipoxygenase pathway], in Colon, Intestinal Mucosa (PMID 6438153)
- the compound inhibits the reaction [[Deoxycholic Acid results in increased lipoxygenase pathway] which results in increased abundance of 12-Hydroxy-5,8,10,14-eicosatetraenoic Acid], in Colon, Intestinal Mucosa (PMID 6438153)
- the compound results in decreased lipoxygenase pathway, in Colon, Intestinal Mucosa (PMID 6438153)
- [the compound results in decreased lipoxygenase pathway] which results in decreased abundance of 12-Hydroxy-5,8,10,14-eicosatetraenoic Acid, in Colon, Intestinal Mucosa (PMID 6438153)
- the compound inhibits the reaction [Chenodeoxycholic Acid results in increased ornithine catabolic process, by decarboxylation], in Colon, Intestinal Mucosa (PMID 6438153)
- the compound inhibits the reaction [Cholic Acid results in increased ornithine catabolic process, by decarboxylation], in Colon, Intestinal Mucosa (PMID 6438153)
- the compound inhibits the reaction [Deoxycholic Acid results in increased ornithine catabolic process, by decarboxylation], in Colon, Intestinal Mucosa (PMID 6438153)
- the compound inhibits the reaction [Deoxycholic Acid results in increased prostanoid biosynthetic process], in Colon, Intestinal Mucosa (PMID 6438153)
- the compound inhibits the reaction [[Deoxycholic Acid results in increased prostanoid biosynthetic process] which results in increased abundance of Dinoprostone], in Colon, Intestinal Mucosa (PMID 6438153)
- the compound inhibits the reaction [[Deoxycholic Acid results in increased prostanoid biosynthetic process] which results in increased abundance of Thromboxane B2], in Colon, Intestinal Mucosa (PMID 6438153)
- the compound results in decreased prostanoid biosynthetic process, in Colon, Intestinal Mucosa (PMID 6438153)
- [the compound results in decreased prostanoid biosynthetic process] which results in decreased abundance of Dinoprostone, in Colon, Intestinal Mucosa (PMID 6438153)
- [the compound results in decreased prostanoid biosynthetic process] which results in decreased abundance of Thromboxane B2, in Colon, Intestinal Mucosa (PMID 6438153)
- the compound inhibits the reaction [Lipopolysaccharides results in increased response to oxidative stress], in Substantia Nigra, Neurons (PMID 18760329)

Compound: phenidone (MeSH C015429)
